(3b,5b,7a,12a)-7,12-dihydroxy-3-(2-((4-((11b,17b)-17-hydroxy-3-oxo-17-prop-1-ynylestra-4,9-dien-11-yl) phenyl)(methyl)amino)ethoxy)cholan-24-oic acid
Mus musculus, Comparative Toxicogenomics Database, MeSH C503101

Interactions in context:
- (3b,5b,7a,12a)-7,12-dihydroxy-3-(2-((4-((11b,17b)-17-hydroxy-3-oxo-17-prop-1-ynylestra-4,9-dien-11-yl) phenyl)(methyl)amino)ethoxy)cholan-24-oic acid binds to and results in decreased activity of NR3C1 protein (PMID 15784656)
